Estradiol (part 24 of 36)
Homo sapiens, Comparative Toxicogenomics Database, MeSH D004958

- [Estradiol co-treated with TGFB1 protein] results in increased expression of NT5DC3 mRNA (PMID 30165855)
- [Estradiol co-treated with Bucladesine co-treated with Medroxyprogesterone Acetate] results in increased expression of NT5E mRNA (PMID 20823114)
- [Estradiol co-treated with TGFB1 protein] results in increased expression of NT5E mRNA (PMID 30165855)
- [Estradiol co-treated with TGFB1 protein] results in increased expression of NTM mRNA (PMID 30165855)
- [Estradiol co-treated with TGFB1 protein] results in increased expression of NTNG1 mRNA (PMID 30165855)
- [Estradiol co-treated with Progesterone] results in increased expression of NTRK3 mRNA (PMID 20660070)
- [Estradiol co-treated with Bucladesine co-treated with Medroxyprogesterone Acetate] results in decreased expression of NTS mRNA (PMID 20823114)
- Progesterone inhibits the reaction [Estradiol results in increased expression of NTS mRNA] (PMID 21795739)
- [Estradiol co-treated with TGFB1 protein] results in increased expression of NUAK1 mRNA (PMID 30165855)
- [Estradiol co-treated with TGFB1 protein] results in increased expression of NUDT11 mRNA (PMID 30165855)
- [Progesterone co-treated with Estradiol] results in decreased expression of NUDT6 mRNA (PMID 17404688)
- [Estradiol co-treated with TGFB1 protein] results in decreased expression of NUDT7 mRNA (PMID 30165855)
- [Estradiol co-treated with Norethindrone Acetate] results in increased expression of NUMB mRNA (PMID 22217510)
- 3,3'-diindolylmethane inhibits the reaction [Estradiol results in decreased expression of NUP133 mRNA] (PMID 11179685)
- Tetrachlorodibenzodioxin promotes the reaction [Estradiol results in decreased expression of NUP133 mRNA] (PMID 11179685)
- [Estradiol co-treated with Bucladesine co-treated with Medroxyprogesterone Acetate] results in decreased expression of NUP155 mRNA (PMID 20823114)
- [Estradiol co-treated with TGFB1 protein] results in decreased expression of NUP210 mRNA (PMID 30165855)
- [Estradiol co-treated with TGFB1 protein] results in decreased expression of NUPR1 mRNA (PMID 30165855)
- [Estradiol co-treated with TGFB1 protein] results in increased expression of NXPH3 mRNA (PMID 30165855)
- [Estradiol co-treated with Tetrachlorodibenzodioxin] results in increased expression of OAS1 mRNA (PMID 19619570)
- [Estradiol co-treated with TGFB1 protein] results in decreased expression of OAS1 mRNA (PMID 30165855)
- [Estradiol co-treated with Tetrachlorodibenzodioxin] results in decreased expression of OAS2 mRNA (PMID 19619570)
- [Estradiol co-treated with Tetrachlorodibenzodioxin] results in increased expression of OAS3 mRNA (PMID 19619570)
- [Estradiol co-treated with Tetrachlorodibenzodioxin] results in decreased expression of OASL mRNA (PMID 19619570)
- [Estradiol co-treated with TGFB1 protein] results in decreased expression of OCLN mRNA (PMID 30165855)
- [Estradiol co-treated with TGFB1 protein] results in decreased expression of ODAD2 mRNA (PMID 30165855)
- [Estradiol co-treated with TGFB1 protein] results in increased expression of ODAPH mRNA (PMID 30165855)
- Rotenone inhibits the reaction [Estradiol results in increased activity of ODC1 protein] (PMID 9834970)
- [Estradiol co-treated with TGFB1 protein] results in increased expression of ODF2L mRNA (PMID 30165855)
- [Estradiol co-treated with Progesterone] results in increased expression of OGFOD1 mRNA (PMID 20660070)
- [Estradiol co-treated with Bucladesine co-treated with Medroxyprogesterone Acetate] results in increased expression of OGFRL1 mRNA (PMID 20823114)
- [Estradiol co-treated with TGFB1 protein] results in decreased expression of OGFRL1 mRNA (PMID 30165855)
- Decitabine affects the reaction [Estradiol affects the expression of OGG1 mRNA] (PMID 22082530)
- [Estradiol results in increased expression of OGG1 mRNA] which results in increased susceptibility to Cisplatin (PMID 28323900)
- [Estradiol results in increased expression of OGG1 mRNA] which results in increased susceptibility to Doxorubicin (PMID 28323900)
- [Estradiol co-treated with TGFB1 protein] results in increased expression of OLFM2 mRNA (PMID 30165855)
- [Estradiol co-treated with Progesterone] results in decreased expression of OLFML1 mRNA (PMID 20660070)
- [Estradiol co-treated with TGFB1 protein] results in decreased expression of OLFML2A mRNA (PMID 30165855)
- [Estradiol co-treated with Progesterone] results in increased expression of OLFML3 mRNA (PMID 20660070)
- [Estradiol co-treated with TGFB1 protein] results in decreased expression of OLR1 mRNA (PMID 30165855)
- [Estradiol co-treated with TGFB1 protein] results in increased expression of OPN3 mRNA (PMID 30165855)
- [Estradiol co-treated with Progesterone] results in increased expression of OPRK1 mRNA (PMID 20660070)
- [Estradiol co-treated with Bucladesine co-treated with Medroxyprogesterone Acetate] results in increased expression of OR8B8 mRNA (PMID 20823114)
- [Estradiol co-treated with TGFB1 protein] results in increased expression of ORAI2 mRNA (PMID 30165855)
- [Estradiol co-treated with Norethindrone Acetate] results in increased expression of ORAI3 mRNA (PMID 22217510)
- [Progesterone co-treated with Estradiol] results in decreased expression of ORM1 mRNA (PMID 17404688)
- [Estradiol co-treated with TGFB1 protein] results in decreased expression of OSBP2 mRNA (PMID 30165855)
- [Estradiol co-treated with Progesterone] results in increased expression of OSBPL11 mRNA (PMID 20660070)
- [Progesterone co-treated with Estradiol] results in increased expression of OSBPL11 mRNA (PMID 17404688)
- [Estradiol co-treated with TGFB1 protein] results in decreased expression of OSBPL5 mRNA (PMID 30165855)
- [Estradiol co-treated with TGFB1 protein] results in increased expression of OSCAR mRNA (PMID 30165855)
- [Estradiol co-treated with Tetrachlorodibenzodioxin] results in decreased expression of OSMR mRNA (PMID 19619570)
- [Estradiol co-treated with TGFB1 protein] results in decreased expression of OSR1 mRNA (PMID 30165855)
- Progesterone inhibits the reaction [Estradiol results in increased expression of OSR2 mRNA] (PMID 21795739)
- [Estradiol co-treated with TGFB1 protein] results in increased expression of OTUB2 mRNA (PMID 30165855)
- [Estradiol co-treated with Progesterone] results in increased expression of OTULINL mRNA (PMID 20660070)
- [Estradiol co-treated with Tetrachlorodibenzodioxin] results in increased expression of OTULINL mRNA (PMID 19619570)
- Progesterone inhibits the reaction [Estradiol results in increased expression of OVGP1 protein] (PMID 15501902)
- [Estradiol co-treated with TGFB1 protein] results in decreased expression of OVOL1 mRNA (PMID 30165855)
- [Estradiol co-treated with TGFB1 protein] results in decreased expression of P2RX6 mRNA (PMID 30165855)
- [Estradiol co-treated with TGFB1 protein] results in decreased expression of P2RY1 mRNA (PMID 30165855)
- [Estradiol co-treated with Norethindrone Acetate] results in decreased expression of P2RY10 mRNA (PMID 22217510)
- [Estradiol co-treated with Progesterone] results in increased expression of P2RY14 mRNA (PMID 20660070)
- [Progesterone co-treated with Estradiol] results in increased expression of P2RY14 mRNA (PMID 17404688)
- [Estradiol co-treated with TGFB1 protein] results in increased expression of P2RY6 mRNA (PMID 30165855)
- [Estradiol co-treated with TGFB1 protein] results in increased expression of P3H1 mRNA (PMID 30165855)
- [Estradiol co-treated with Progesterone] results in increased expression of P3H2 mRNA (PMID 20660070)
- [Estradiol co-treated with TGFB1 protein] results in increased expression of P3H3 mRNA (PMID 30165855)
- [Estradiol co-treated with Tetrachlorodibenzodioxin] results in decreased expression of P4HA2 mRNA (PMID 19619570)
- [Estradiol co-treated with TGFB1 protein] results in increased expression of P4HA2 mRNA (PMID 30165855)
- [Estradiol co-treated with TGFB1 protein] results in increased expression of P4HA3 mRNA (PMID 30165855)
- [Estradiol co-treated with Bucladesine co-treated with Medroxyprogesterone Acetate] results in increased expression of P4HB mRNA (PMID 20823114)
- [Estradiol co-treated with TGFB1 protein] results in decreased expression of P4HTM mRNA (PMID 30165855)
- [Estradiol co-treated with TGFB1 protein] results in decreased expression of PACSIN1 mRNA (PMID 30165855)
- [Estradiol co-treated with TGFB1 protein] results in increased expression of PADI1 mRNA (PMID 30165855)
- [Estradiol co-treated with TGFB1 protein] results in decreased expression of PADI2 mRNA (PMID 30165855)
- [Estradiol co-treated with Tetrachlorodibenzodioxin] results in increased expression of PADI3 mRNA (PMID 19619570)
- [Estradiol co-treated with Bucladesine co-treated with Medroxyprogesterone Acetate] results in decreased expression of PAEP mRNA (PMID 20823114)
- [Estradiol co-treated with Progesterone] results in decreased expression of PAEP mRNA (PMID 20660070)
- [Estradiol co-treated with Progesterone] results in increased expression of PAEP mRNA (PMID 23029392)
- PAEP protein modified form results in increased metabolism of Estradiol (PMID 17649829)
- PAEP protein results in increased secretion of Estradiol (PMID 17649829)
- [Estradiol co-treated with Progesterone] results in decreased expression of PAG1 mRNA (PMID 20660070)
- [Estradiol co-treated with TGFB1 protein] results in decreased expression of PAG1 mRNA (PMID 30165855)
- [Estradiol co-treated with TGFB1 protein] results in increased expression of PAK3 mRNA (PMID 30165855)
- [Estradiol co-treated with TGFB1 protein] results in decreased expression of PAK6 mRNA (PMID 30165855)
- [Estradiol co-treated with TGFB1 protein] results in increased expression of PALLD mRNA (PMID 30165855)
- [Estradiol co-treated with Bucladesine co-treated with Medroxyprogesterone Acetate] results in increased expression of PALM2AKAP2 mRNA (PMID 20823114)
- [Estradiol co-treated with TGFB1 protein] results in increased expression of PALM2AKAP2 mRNA (PMID 30165855)
- [Estradiol co-treated with TGFB1 protein] results in increased expression of PALM3 mRNA (PMID 30165855)
- [Estradiol co-treated with Progesterone] results in decreased expression of PALMD mRNA (PMID 20660070)
- [Estradiol co-treated with Tetrachlorodibenzodioxin] results in decreased expression of PAM mRNA (PMID 19619570)
- 3,3'-diindolylmethane inhibits the reaction [Estradiol results in increased expression of PAPOLA mRNA] (PMID 11179685)
- Tetrachlorodibenzodioxin inhibits the reaction [Estradiol results in increased expression of PAPOLA mRNA] (PMID 11179685)
- [Estradiol co-treated with Progesterone] results in increased expression of PAPPA mRNA (PMID 20660070)
- [Estradiol co-treated with Progesterone] results in decreased expression of PAPSS2 mRNA (PMID 20660070)
- [Estradiol co-treated with Tetrachlorodibenzodioxin] results in decreased expression of PAPSS2 mRNA (PMID 19619570)
- [Estradiol co-treated with TGFB1 protein] results in increased expression of PAPSS2 mRNA (PMID 30165855)
- [Estradiol co-treated with TGFB1 protein] results in decreased expression of PARD3B mRNA (PMID 30165855)
- [Estradiol co-treated with TGFB1 protein] results in decreased expression of PARD6A mRNA (PMID 30165855)
- [Estradiol results in increased expression of PARP1 mRNA] which results in increased susceptibility to Cisplatin (PMID 28323900)
- [Estradiol results in increased expression of PARP1 mRNA] which results in increased susceptibility to Doxorubicin (PMID 28323900)
- Fulvestrant inhibits the reaction [Estradiol results in increased cleavage of PARP1 protein] (PMID 21732360)
- [Estradiol co-treated with TGFB1 protein] results in decreased expression of PARP14 mRNA (PMID 30165855)
- [Progesterone co-treated with Estradiol] results in increased expression of PAX5 mRNA (PMID 17404688)
- [Estradiol co-treated with TGFB1 protein] results in decreased expression of PBX1 mRNA (PMID 30165855)
- [Progesterone co-treated with Estradiol] results in decreased expression of PBX1 mRNA (PMID 17404688)
- [Estradiol co-treated with TGFB1 protein] results in decreased expression of PC mRNA (PMID 30165855)
- [Estradiol co-treated with TGFB1 protein] results in decreased expression of PCBD1 mRNA (PMID 30165855)
- [Estradiol co-treated with TGFB1 protein] results in decreased expression of PCBP3 mRNA (PMID 30165855)
- [Estradiol co-treated with TGFB1 protein] results in decreased expression of PCCB mRNA (PMID 30165855)
- [Estradiol co-treated with TGFB1 protein] results in increased expression of PCDH1 mRNA (PMID 30165855)
- [Estradiol co-treated with Bucladesine co-treated with Medroxyprogesterone Acetate] results in decreased expression of PCDH18 mRNA (PMID 20823114)
- [Estradiol co-treated with Progesterone] results in decreased expression of PCDH18 mRNA (PMID 20660070)
- [Estradiol co-treated with TGFB1 protein] results in decreased expression of PCDH18 mRNA (PMID 30165855)
- [Estradiol co-treated with Progesterone] results in decreased expression of PCDH7 mRNA (PMID 20660070)
- [Estradiol co-treated with TGFB1 protein] results in increased expression of PCDH7 mRNA (PMID 30165855)
- [Estradiol co-treated with Tetrachlorodibenzodioxin] results in increased expression of PCDH8 mRNA (PMID 19619570)
- [Estradiol co-treated with Progesterone] results in increased expression of PCDH9 mRNA (PMID 20660070)
- [Estradiol co-treated with TGFB1 protein] results in increased expression of PCDH9 mRNA (PMID 30165855)
- [Estradiol co-treated with TGFB1 protein] results in increased expression of PCDHA11 mRNA (PMID 30165855)
- [Estradiol co-treated with TGFB1 protein] results in increased expression of PCDHA13 mRNA (PMID 30165855)
- [Estradiol co-treated with Bucladesine co-treated with Medroxyprogesterone Acetate] results in decreased expression of PCDHB4 mRNA (PMID 20823114)
- [Estradiol co-treated with TGFB1 protein] results in increased expression of PCDHGB2 mRNA (PMID 30165855)
- [Estradiol co-treated with TGFB1 protein] results in increased expression of PCDHGB4 mRNA (PMID 30165855)
- [Progesterone co-treated with Estradiol] results in decreased expression of PCDHGC3 mRNA (PMID 17404688)
- [Estradiol co-treated with TGFB1 protein] results in increased expression of PCDHGC4 mRNA (PMID 30165855)
- [Estradiol co-treated with TGFB1 protein] results in increased expression of PCDHGC5 mRNA (PMID 30165855)
- [Estradiol co-treated with TGFB1 protein] results in increased expression of PCED1B mRNA (PMID 30165855)
- Estradiol inhibits the reaction [6-(4-chlorophenyl)imidazo(2,1-b)(1,3)thiazole-5-carbaldehyde O-(3,4-dichlorobenzyl)oxime results in decreased expression of PCK1 mRNA] (PMID 21768169)
- Estradiol inhibits the reaction [Phenobarbital results in decreased expression of PCK1 mRNA] (PMID 21768169)
- [Progesterone co-treated with Estradiol] inhibits the reaction [6-(4-chlorophenyl)imidazo(2,1-b)(1,3)thiazole-5-carbaldehyde O-(3,4-dichlorobenzyl)oxime results in decreased expression of PCK1 mRNA] (PMID 21768169)
- [Progesterone co-treated with Estradiol] inhibits the reaction [Phenobarbital results in decreased expression of PCK1 mRNA] (PMID 21768169)
- [Estradiol co-treated with TGFB1 protein] results in decreased expression of PCK2 mRNA (PMID 30165855)
- 2-(1H-indazol-4-yl)-6-(4-methanesulfonylpiperazin-1-ylmethyl)-4-morpholin-4-ylthieno(3,2-d)pyrimidine promotes the reaction [Fulvestrant inhibits the reaction [Estradiol results in increased expression of PCNA protein]] (PMID 33484789)
- [afimoxifene results in decreased susceptibility to Estradiol] which results in decreased expression of PCNA protein (PMID 29890199)
- Estradiol inhibits the reaction [Fenofibrate results in increased expression of PCNA protein] (PMID 29134746)
- Fulvestrant inhibits the reaction [Estradiol results in increased expression of PCNA protein] (PMID 33484789)
- [sodium arsenite co-treated with Estradiol] results in increased expression of PCNA mRNA (PMID 23804311)
- Tamoxifen inhibits the reaction [Estradiol results in increased expression of PCNA mRNA] (PMID 24758408)
- [U 0126 results in decreased susceptibility to Estradiol] which results in decreased expression of PCNA protein (PMID 29890199)
- [Estradiol co-treated with TGFB1 protein] results in increased expression of PCOLCE mRNA (PMID 30165855)
- [Estradiol co-treated with Tetrachlorodibenzodioxin] results in decreased expression of PCOLCE2 mRNA (PMID 19619570)
- [Estradiol co-treated with TGFB1 protein] results in increased expression of PCOLCE2 mRNA (PMID 30165855)
- [Estradiol co-treated with Tetrachlorodibenzodioxin] results in decreased expression of PCP4 mRNA (PMID 19619570)
- [Estradiol co-treated with TGFB1 protein] results in decreased expression of PCP4L1 mRNA (PMID 30165855)
- [Estradiol co-treated with Progesterone] results in increased expression of PCSK5 mRNA (PMID 20660070)
- [Estradiol co-treated with Progesterone] results in increased expression of PCSK6 mRNA (PMID 20660070)
- [Progesterone co-treated with Estradiol] results in increased expression of PCSK6 mRNA (PMID 17404688)
- [Estradiol co-treated with TGFB1 protein] results in increased expression of PDCD1LG2 mRNA (PMID 30165855)
- [Estradiol co-treated with Norethindrone Acetate] results in increased expression of PDCD4-AS1 mRNA (PMID 22217510)
- [Estradiol co-treated with TGFB1 protein] results in increased expression of PDE1C mRNA (PMID 30165855)
- [Estradiol co-treated with TGFB1 protein] results in increased expression of PDE4A mRNA (PMID 30165855)
- [Estradiol co-treated with TGFB1 protein] results in decreased expression of PDE4B mRNA (PMID 30165855)
- [Estradiol co-treated with TGFB1 protein] results in increased expression of PDE4C mRNA (PMID 30165855)
- [Estradiol co-treated with TGFB1 protein] results in increased expression of PDE6A mRNA (PMID 30165855)
- [Estradiol co-treated with TGFB1 protein] results in decreased expression of PDE9A mRNA (PMID 30165855)
- [Estradiol co-treated with Medroxyprogesterone Acetate] results in decreased secretion of [PDGFA protein binds to PDGFB protein] (PMID 15866426)
- [Estradiol co-treated with TGFB1 protein] results in increased expression of PDGFA mRNA (PMID 30165855)
- [Progesterone co-treated with Estradiol] results in decreased expression of PDGFA mRNA (PMID 17404688)
- [Estradiol co-treated with Progesterone] results in decreased expression of PDGFB mRNA (PMID 20660070)
- [Estradiol co-treated with TGFB1 protein] results in increased expression of PDGFB mRNA (PMID 30165855)
- [Progesterone co-treated with Estradiol] results in decreased expression of PDGFB mRNA (PMID 17404688)
- [Estradiol co-treated with TGFB1 protein] results in increased expression of PDGFC mRNA (PMID 30165855)
- [Progesterone co-treated with Estradiol] results in increased expression of PDGFRB mRNA (PMID 18692832)
- [Estradiol co-treated with TGFB1 protein] results in increased expression of PDIA4 mRNA (PMID 30165855)
- [Estradiol co-treated with TGFB1 protein] results in increased expression of PDIA5 mRNA (PMID 30165855)
- [Estradiol co-treated with Bucladesine co-treated with Medroxyprogesterone Acetate] results in increased expression of PDK1 mRNA (PMID 20823114)
- [Estradiol co-treated with TGFB1 protein] results in decreased expression of PDK4 mRNA (PMID 30165855)
- [Estradiol co-treated with TGFB1 protein] results in decreased expression of PDLIM2 mRNA (PMID 30165855)
- [Estradiol co-treated with TGFB1 protein] results in increased expression of PDLIM3 mRNA (PMID 30165855)
- [Estradiol co-treated with TGFB1 protein] results in increased expression of PDLIM4 mRNA (PMID 30165855)
- [Estradiol co-treated with Tetrachlorodibenzodioxin] results in decreased expression of PDLIM5 mRNA (PMID 19619570)
- [Estradiol co-treated with TGFB1 protein] results in increased expression of PDLIM7 mRNA (PMID 30165855)
- [Progesterone co-treated with Estradiol] results in decreased expression of PDPK1 mRNA (PMID 17404688)
- [Estradiol co-treated with Progesterone] results in increased expression of PDPN mRNA (PMID 20660070)
- [Estradiol co-treated with TGFB1 protein] results in increased expression of PDPN mRNA (PMID 30165855)
- [Estradiol co-treated with Tetrachlorodibenzodioxin] results in increased expression of PDS5B mRNA (PMID 19619570)
- [Estradiol co-treated with TGFB1 protein] results in increased expression of PDXK mRNA (PMID 30165855)
- [Estradiol co-treated with Progesterone] results in increased expression of PDZD2 mRNA (PMID 20660070)
- [Progesterone co-treated with Estradiol] results in increased expression of PDZD2 mRNA (PMID 17404688)
- [Estradiol co-treated with TGFB1 protein] results in increased expression of PDZD4 mRNA (PMID 30165855)
- [Estradiol co-treated with Tetrachlorodibenzodioxin] results in decreased expression of PDZK1 mRNA (PMID 19619570)
- [Estradiol co-treated with TGFB1 protein] results in increased expression of PDZK1 mRNA (PMID 30165855)
- Fulvestrant inhibits the reaction [Estradiol results in increased expression of PDZK1 mRNA] (PMID 14605097, 31646340)
- Raloxifene Hydrochloride inhibits the reaction [Estradiol results in increased expression of PDZK1 mRNA] (PMID 21185374)
- Tamoxifen inhibits the reaction [Estradiol results in increased expression of PDZK1 mRNA] (PMID 14605097)
- [Estradiol co-treated with TGFB1 protein] results in increased expression of PEA15 mRNA (PMID 30165855)
- [Estradiol co-treated with TGFB1 protein] results in decreased expression of PEG10 mRNA (PMID 30165855)
- [Estradiol co-treated with Norethindrone Acetate] results in increased expression of PELI1 mRNA (PMID 22217510)
- [Estradiol co-treated with Tetrachlorodibenzodioxin] results in increased expression of PELI1 mRNA (PMID 19619570)
- [Estradiol co-treated with Norethindrone Acetate] results in increased expression of PELO mRNA (PMID 22217510)
- [Estradiol co-treated with Progesterone] results in increased expression of PELO mRNA (PMID 20660070)
- [Estradiol co-treated with Progesterone] results in increased expression of PEMT mRNA (PMID 20660070)
- [Estradiol co-treated with TGFB1 protein] results in increased expression of PERM1 mRNA (PMID 30165855)
- [Progesterone co-treated with Estradiol] results in decreased expression of PFAS mRNA (PMID 17404688)
- [Estradiol co-treated with Norethindrone Acetate] results in increased expression of PFKFB4 mRNA (PMID 22217510)
- [Estradiol co-treated with TGFB1 protein] results in increased expression of PFKFB4 mRNA (PMID 30165855)
- [Estradiol co-treated with TGFB1 protein] results in increased expression of PGAM2 mRNA (PMID 30165855)
- [Estradiol co-treated with Progesterone] results in decreased expression of PGAP1 mRNA (PMID 20660070)
- [Estradiol co-treated with TGFB1 protein] results in decreased expression of PGAP3 mRNA (PMID 30165855)
- [Estradiol co-treated with TGFB1 protein] results in increased expression of PGBD1 mRNA (PMID 30165855)
- [Estradiol co-treated with TGFB1 protein] results in increased expression of PGBD5 mRNA (PMID 30165855)
- [Progesterone co-treated with Estradiol] results in increased expression of PGBD5 mRNA (PMID 17404688)
- [Estradiol co-treated with TGFB1 protein] results in increased expression of PGF mRNA (PMID 30165855)
- [Estradiol co-treated with TGFB1 protein] results in increased expression of PGGHG mRNA (PMID 30165855)
- [Estradiol co-treated with Norethindrone Acetate] results in increased expression of PGLYRP1 mRNA (PMID 22217510)
- [Estradiol co-treated with TGFB1 protein] results in decreased expression of PGM2 mRNA (PMID 30165855)
- [Estradiol co-treated with Progesterone] results in decreased expression of PGM2L1 mRNA (PMID 20660070)
- [Estradiol co-treated with TGFB1 protein] results in increased expression of PGM2L1 mRNA (PMID 30165855)
- [Estradiol co-treated with TGFB1 protein] results in decreased expression of PGPEP1 mRNA (PMID 30165855)
- 2-(2-amino-3-methoxyphenyl)-4H-1-benzopyran-4-one inhibits the reaction [Estradiol results in increased expression of PGR mRNA] (PMID 20206645)
- 4-fluorobenzoyl-TN-14003 inhibits the reaction [Estradiol results in increased expression of PGR mRNA] (PMID 19584281)
- [8-Bromo Cyclic Adenosine Monophosphate co-treated with Progesterone co-treated with Estradiol] affects the expression of and affects the phosphorylation of PGR protein (PMID 23275455)
- afimoxifene inhibits the reaction [Estradiol results in increased expression of PGR mRNA] (PMID 33769548)
- Arsenic inhibits the reaction [Estradiol results in increased expression of PGR mRNA] (PMID 33047385)
- Arsenic inhibits the reaction [Estradiol results in increased expression of PGR protein] (PMID 33047385)
- Benzo(a)pyrene inhibits the reaction [Estradiol results in increased expression of PGR mRNA] (PMID 10822009)
- bisphenol A inhibits the reaction [Estradiol results in increased expression of PGR protein] (PMID 21536273)
- chromous chloride promotes the reaction [Estradiol results in increased expression of PGR mRNA] (PMID 12746304)
- chromous chloride promotes the reaction [Estradiol results in increased expression of PGR protein] (PMID 12746304)
- cobaltous chloride promotes the reaction [Estradiol results in increased expression of PGR mRNA] (PMID 12746304)
- cobaltous chloride promotes the reaction [Estradiol results in increased expression of PGR protein] (PMID 12746304)
- cupric chloride promotes the reaction [Estradiol results in increased expression of PGR mRNA] (PMID 12746304)
- cupric chloride promotes the reaction [Estradiol results in increased expression of PGR protein] (PMID 12746304)
- deoxynivalenol promotes the reaction [Estradiol results in increased expression of PGR mRNA] (PMID 35588983)
- Estradiol affects the reaction [Arsenic affects the expression of PGR mRNA] (PMID 33047385)
- Estradiol binds to and results in decreased activity of PGR protein (PMID 25752796)
- Estradiol binds to and results in increased activity of PGR protein (PMID 25752796)
- [Estradiol co-treated with bisphenol A] results in increased expression of PGR mRNA (PMID 30328349)
- [Estradiol co-treated with Tetrachlorodibenzodioxin] results in decreased expression of PGR mRNA (PMID 19619570)
- Estradiol inhibits the reaction [fludioxonil results in increased expression of PGR mRNA] (PMID 23436777)
- Estradiol promotes the reaction [chromous chloride results in increased expression of PGR mRNA] (PMID 12746304)
- Estradiol promotes the reaction [chromous chloride results in increased expression of PGR protein] (PMID 12746304)
- Estradiol promotes the reaction [cobaltous chloride results in increased expression of PGR mRNA] (PMID 12746304)
- Estradiol promotes the reaction [cobaltous chloride results in increased expression of PGR protein] (PMID 12746304)
- Estradiol promotes the reaction [cupric chloride results in increased expression of PGR mRNA] (PMID 12746304)
- Estradiol promotes the reaction [cupric chloride results in increased expression of PGR protein] (PMID 12746304)
- Estradiol promotes the reaction [lead chloride results in increased expression of PGR mRNA] (PMID 12746304)
- Estradiol promotes the reaction [lead chloride results in increased expression of PGR protein] (PMID 12746304)
- Estradiol promotes the reaction [Mercuric Chloride results in increased expression of PGR mRNA] (PMID 12746304)
- Estradiol promotes the reaction [Mercuric Chloride results in increased expression of PGR protein] (PMID 12746304)
- Estradiol promotes the reaction [nickel chloride results in increased expression of PGR mRNA] (PMID 12746304)
- Estradiol promotes the reaction [nickel chloride results in increased expression of PGR protein] (PMID 12746304)
- Estradiol promotes the reaction [Progesterone binds to PGR protein] (PMID 8812239)
- Estradiol promotes the reaction [Vanadates results in increased expression of PGR mRNA] (PMID 12746304)
- Estradiol promotes the reaction [Vanadates results in increased expression of PGR protein] (PMID 12746304)
- Fulvestrant inhibits the reaction [Estradiol results in decreased expression of PGR protein alternative form] (PMID 15806153)
- Fulvestrant inhibits the reaction [Estradiol results in increased expression of PGR mRNA] (PMID 10411312, 11391616, 12746304)
- Fulvestrant inhibits the reaction [Estradiol results in increased expression of PGR protein] (PMID 11014213, 12746304, 16892383)
- Fulvestrant inhibits the reaction [Estradiol results in increased expression of PGR protein alternative form] (PMID 15319301)
- Genistein promotes the reaction [Estradiol results in increased expression of PGR protein] (PMID 10376965)
- glyceollin inhibits the reaction [Estradiol results in increased expression of PGR mRNA] (PMID 19797619)
- ICI 164384 inhibits the reaction [Estradiol results in increased expression of PGR mRNA] (PMID 16242299)
- lead chloride promotes the reaction [Estradiol results in increased expression of PGR mRNA] (PMID 12746304)
- lead chloride promotes the reaction [Estradiol results in increased expression of PGR protein] (PMID 12746304)
- Mercuric Chloride promotes the reaction [Estradiol results in increased expression of PGR mRNA] (PMID 12746304)
- Mercuric Chloride promotes the reaction [Estradiol results in increased expression of PGR protein] (PMID 12746304)
- nickel chloride promotes the reaction [Estradiol results in increased expression of PGR mRNA] (PMID 12746304)
- nickel chloride promotes the reaction [Estradiol results in increased expression of PGR protein] (PMID 12746304)
- PPARG inhibits the reaction [Estradiol results in increased expression of PGR mRNA] (PMID 35588983)
- Progesterone inhibits the reaction [Estradiol results in increased expression of PGR mRNA] (PMID 21795739)
- Quercetin inhibits the reaction [Estradiol results in increased expression of PGR protein] (PMID 10376965)
